Possible Homo sapiens genes, matched automatically to the figure's text: EFEMP2, FOSL2, CREB5, MAPK9, PIK3CA, BPIFA1, SCGB2A1, RWDD3, NRAS, BRAF, KEAP1, NANOG, HESX1, CDK14, FOXP1, GAS1, RBFOX1, MAPK10, NR5A2, SFRP4, SNAP25, DCTN1, GOT1

Caption: A–C, Network models comparing the ‘reference’ proteoform network to ‘alternative’ proteoform networks provide insights into relative interaction differences and associated functional outcomes, including loss of interaction (A), gain of interaction (B) and change of interaction (C). Aa, Loss of function by loss of interaction: CREB5–204 activates transcription through MAPK9, whereas CREB5–202 loses this interaction, which impairs transcriptional activation. Ab, Gain of function by loss of interaction: PIK3CA with E545K and/or H1047R mutations loses its interactions with BPIFA1 and SCGB2A1, which promotes conversion of PIP2 to PIP3 and thus activates the PI3K–AKT pathway. Ba, Loss of function by gain of interaction: the non-phosphorylated IκBα proteoform gains an interaction with NF-κB, thereby inhibiting the NF-κB-mediated transcription of inflammatory genes. Bb, Gain of function by gain of interaction: BRAF V600E mutant acquires a new interaction with KEAP1–NRF2, which promotes oncogenic transcriptional activation. Ca, Change of function by change of interaction: FOXP1-ES activates the transcription of pluripotency-associated genes (such as OCT4 (also known as POU5F1), NANOG and NR5A2), whereas FOXP1 activates the transcription of differentiation-related genes (such as GAS1, HESX1 and SFRP4). Cb, Change of localization by change of interaction: RBFOX1–240 binds nuclear RNAs associated with neurodevelopment, whereas RBFOX1–207 binds cytoplasmic RNAs associated with neuronal excitability, which are enriched in loci identified by genome-wide association studies for neurological disease such as psychiatric disorders and epilepsy
Paper: Proteoform medicine: characterizing and targeting protein forms in human disease. Jennifer A. Korchak, et al. Nat Rev Genet. 2026 Apr;27(4). PMC12970000, F4
Pathway figure: Proteoform-resolved networks reveal functional rewiring beyond gene-level models
